MNXR96775: Cardiolipin hydrolase (periplasm, n-C14:0)

Reaction: H(+) + Cardiolipin (tetratetradecanoyl, n-C14:0) + H2O = dimyristoyl phosphatidic acid + Phosphatidylglycerol (ditetradecanoyl, n-C14:0)
Mass and charge balanced.

The same reaction in each source database:
- BiGG CLPNH140pp (Cardiolipin hydrolase (periplasm, n-C14:0)): H+ + 1,2-ditetradecanoyl-sn-glycerol 3-phosphate + Phosphatidylglycerol (ditetradecanoyl, n-C14:0) = Cardiolipin (tetratetradecanoyl, n-C14:0) + H2O H2O
